Porphyrin and chlorophyll metabolism in an unnamed organism
Subsystem of Model Exported from COBRA Toolbox (BioModels MODEL2408040004), a genome-scale metabolic model of an unnamed organism. It holds 39 reactions and 39 genes.

- Nicotinate D-ribonucleotide + Dimethylbenzimidazole → Hydron + Nicotinic acid + N1-(5-Phospho-alpha-D-ribosyl)-5,6-dimethylbenzimidazole in the cytoplasm. RIBFLA10 (EC 2.4.2.21), no gene assigned.
- H2O + N1-(5-Phospho-alpha-D-ribosyl)-5,6-dimethylbenzimidazole → Orthophosphate + N1-(alpha-D-ribosyl)-5,6-dimethylbenzimidazole in the cytoplasm. PORCHL31 (EC 3.1.3.73), encoded by COBRAProtein369 [MELS_1001].
- Adenosine-GDP-cobinamide + N1-(alpha-D-ribosyl)-5,6-dimethylbenzimidazole → Hydron + Guanosine 5'-phosphate + Cobamide coenzyme in the cytoplasm. PORCHL30 (EC 6.3.1.10), encoded by COBRAProtein368 [MELS_1000].
- Adenosine 5'-triphosphate + L-Glutamate + Hydron + NADPH → Pyrophosphate + Adenosine 5'-monophosphate + NADP+ + L-Glutamate 1-semialdehyde in the cytoplasm. PORCHL1 (EC 6.1.1.17, 1.2.1.70), no gene assigned.
- L-Glutamate 1-semialdehyde → 5-Aminolevulinate in the cytoplasm. PORCHL2 (EC 1.2.1.43), encoded by COBRAProtein334 [MELS_1872].
- 2 5-Aminolevulinate ⇌ 2 H2O + Porphobilinogen in the cytoplasm. PORCHL3 (EC 6.1.1.17, 1.2.1.70), encoded by COBRAProtein335 [MELS_1870].
- H2O + 4 Hydron + 4 Porphobilinogen → 4 Ammonia + Hydroxymethylbilane in the cytoplasm. PORCHL4 (EC 5.4.3.8), encoded by COBRAProtein336 [MELS_1868].
- Hydroxymethylbilane ⇌ H2O + Uroporphyrinogen III in the cytoplasm. PORCHL5 (EC 4.2.1.24), encoded by COBRAProtein337 [MELS_1869].
- 2 S-adenosyl-L-methionine + Uroporphyrinogen III → 2 S-Adenosyl-L-homocysteine + Precorrin 2 in the cytoplasm. PORCHL7 (EC 4.2.1.75), encoded by COBRAProtein354 [MELS_1867] or COBRAProtein337 [MELS_1869].
- NAD+ + Precorrin 2 → NADH + Sirohydrochlorin in the cytoplasm. PORCHL8 (EC 1.3.99.22), encoded by COBRAProtein354 [MELS_1867].
- Sirohydrochlorin + Ferrous ion → 2 Hydron + Siroheme in the cytoplasm. PORCHL9 (EC 2.1.1.107), encoded by COBRAProtein354 [MELS_1867].
- Hydron + NADH + Cobalt-precorrin 6 → NAD+ + Cobalt-precorrin 6B in the cytoplasm. PORCHL16 (EC 1.3.1.106), encoded by COBRAProtein361 [MELS_1569].
- S-adenosyl-L-methionine + Cobalt-precorrin 6B → CO2 + S-Adenosyl-L-homocysteine + Cobalt-precorrin 7 in the cytoplasm. PORCHL17 (EC 2.1.1.196), encoded by COBRAProtein362 [MELS_1570].
- S-adenosyl-L-methionine + Cobalt-precorrin 7 → S-Adenosyl-L-homocysteine + Cobalt-precorrin 8 in the cytoplasm. PORCHL18 (EC 2.1.1.289), encoded by COBRAProtein362 [MELS_1570].
- Cobalt-precorrin 8 → Cobyrinate in the cytoplasm. PORCHL19 (EC 5.4.99.60), encoded by COBRAProtein363 [MELS_1572].
- 2 Adenosine 5'-triphosphate + 2 H2O + 2 L-Glutamine + Cobyrinate → 2 Adenosine 5'-diphosphate + 2 Orthophosphate + 2 L-Glutamate + Cob(II)yrinate a,c diamide in the cytoplasm. PORCHL20 (EC 6.3.5.11), encoded by COBRAProtein364 [MELS_1571].
- Hydron + NADPH + Precorrin 6A → NADP+ + Precorrin 6B in the cytoplasm. PORCHL23 (EC 2.1.1.131), encoded by COBRAProtein361 [MELS_1569].
- S-adenosyl-L-methionine + Precorrin 6B → CO2 + S-Adenosyl-L-homocysteine + Precorrin 7 in the cytoplasm. PORCHL24 (EC 2.1.1.133), encoded by COBRAProtein362 [MELS_1570].
- S-adenosyl-L-methionine + Precorrin 7 → S-Adenosyl-L-homocysteine + Precorrin 8 in the cytoplasm. PORCHL25 (EC 1.3.1.54), encoded by COBRAProtein362 [MELS_1570].
- Precorrin 8 → Hydrogenobyrinate in the cytoplasm. PORCHL26, encoded by COBRAProtein363 [MELS_1572].
- 2 Adenosine 5'-triphosphate + 2 H2O + 2 L-Glutamine + Hydrogenobyrinate → 2 Adenosine 5'-diphosphate + 2 Orthophosphate + 2 L-Glutamate + Hydrogenobyrinate a,c diamide in the cytoplasm. PORCHL34 (EC 6.3.5.9), encoded by COBRAProtein364 [MELS_1571].
- Adenosine 5'-triphosphate + H2O + Cobalt ion + Hydrogenobyrinate a,c diamide → Adenosine 5'-diphosphate + Orthophosphate + Hydron + Cob(II)yrinate a,c diamide in the cytoplasm. PORCHL38 (EC 6.6.1.2), encoded by COBRAProtein355 [MELS_0465].
- 2 S-adenosyl-L-methionine + Precorrin 6B → CO2 + 2 S-Adenosyl-L-homocysteine + Precorrin 8 in the cytoplasm. PORCHL33 (EC 3.1.3.73), encoded by COBRAProtein362 [MELS_1570].
- Sirohydrochlorin + Cobalt ion → 2 Hydron + Cobalt-sirohydrochlorin in the cytoplasm. PORCHL10 (EC 4.99.1.3), encoded by COBRAProtein355 [MELS_0465].
- S-adenosyl-L-methionine + Cobalt-sirohydrochlorin → S-Adenosyl-L-homocysteine + Cobalt-precorrin 3 in the cytoplasm. PORCHL11 (EC 2.1.1.151), encoded by COBRAProtein356 [MELS_1541].
- S-adenosyl-L-methionine + Cobalt-precorrin 3 → S-Adenosyl-L-homocysteine + Cobalt-precorrin 4 in the cytoplasm. PORCHL12 (EC 2.1.1.131), encoded by COBRAProtein357 [MELS_1568].
- S-adenosyl-L-methionine + Cobalt-precorrin 4 → S-Adenosyl-L-homocysteine + Cobalt-precorrin 5A in the cytoplasm. PORCHL13 (EC 2.1.1.271), encoded by COBRAProtein358 [MELS_1566].
- H2O + Cobalt-precorrin 5A → Acetaldehyde + Cobalt-precorrin 5B in the cytoplasm. PORCHL14 (EC 3.7.1.12), encoded by COBRAProtein359 [MELS_1567].
- S-adenosyl-L-methionine + Cobalt-precorrin 5B → S-Adenosyl-L-homocysteine + Cobalt-precorrin 6 in the cytoplasm. PORCHL15 (EC 2.1.1.195), encoded by COBRAProtein360 [MELS_1565].
- S-adenosyl-L-methionine + Precorrin 2 → S-Adenosyl-L-homocysteine + Precorrin 3A in the cytoplasm. PORCHL32 (EC 2.7.8.26), encoded by COBRAProtein356 [MELS_1541].
- 2 S-adenosyl-L-methionine + Coproporphyrinogen III → 2 L-Methionine + 2 CO2 + 2 Deoxyadenosine + Protoporphyrinogen IX in the cytoplasm. PORCHL6 (EC 2.5.1.61), encoded by COBRAProtein338 [MELS_0065] or COBRAProtein339 [MELS_0119] or COBRAProtein340 [MELS_0195] or COBRAProtein341 [MELS_0220] or COBRAProtein342 [MELS_0247] or COBRAProtein343 [MELS_0307] or COBRAProtein344 [MELS_0657] or COBRAProtein345 [MELS_1153] or COBRAProtein346 [MELS_1539] or COBRAProtein347 [MELS_1917] or COBRAProtein348 [MELS_2013] or COBRAProtein349 [MELS_2036] or COBRAProtein350 [MELS_2059] or COBRAProtein351 [MELS_2111] or COBRAProtein352 [MELS_2112] or COBRAProtein353 [MELS_2139].
- S-adenosyl-L-methionine + Precorrin 3B → S-Adenosyl-L-homocysteine + Precorrin 4 in the cytoplasm. PORCHL21 (EC 5.4.1.2), encoded by COBRAProtein357 [MELS_1568].
- S-adenosyl-L-methionine + Precorrin 4 → S-Adenosyl-L-homocysteine + Precorrin 5 in the cytoplasm. PORCHL22 (EC 6.3.5.11), encoded by COBRAProtein358 [MELS_1566].
- Adenosine 5'-triphosphate + Cob(I)yrinate a,c diamide → Triphosphate + Adenosyl cobyrinate a,c diamide in the cytoplasm. PORCHL35 (EC 2.5.1.17), encoded by COBRAProtein370 [MELS_0982].
- 4 Adenosine 5'-triphosphate + 4 H2O + 4 L-Glutamine + Adenosyl cobyrinate a,c diamide → 4 Adenosine 5'-diphosphate + 4 Orthophosphate + 4 L-Glutamate + Adenosyl cobyrinate hexaamide in the cytoplasm. PORCHL27 (EC 6.3.5.10), encoded by COBRAProtein365 [MELS_1831].
- Adenosine 5'-triphosphate + Adenosyl cobyrinate hexaamide + D-1-Aminopropan-2-ol O-phosphate → Adenosine 5'-diphosphate + Orthophosphate + Adenosyl cobinamide phosphate in the cytoplasm. PORCHL28 (EC 6.3.1.10), encoded by COBRAProtein366 [MELS_1830].
- Guanosine 5'-triphosphate + Adenosyl cobinamide phosphate → 3 Hydron + Pyrophosphate + Adenosine-GDP-cobinamide in the cytoplasm. PORCHL29 (EC 6.3.5.10), encoded by COBRAProtein367 [MELS_0999].
- Adenosine 5'-triphosphate + L-Threonine → Adenosine 5'-diphosphate + L-Threonine phosphate in the cytoplasm. PORCHL37 (EC 2.7.1.177), encoded by COBRAProtein372 [MELS_1829].
- L-Threonine phosphate ⇌ CO2 + D-1-Aminopropan-2-ol O-phosphate in the cytoplasm. PORCHL36 (EC 6.3.5.9), encoded by COBRAProtein371 [MELS_1828].

Genes: COBRAProtein334, COBRAProtein335, COBRAProtein336, COBRAProtein337, COBRAProtein338, COBRAProtein339, COBRAProtein340, COBRAProtein341, COBRAProtein342, COBRAProtein343, COBRAProtein344, COBRAProtein345, COBRAProtein346, COBRAProtein347, COBRAProtein348, COBRAProtein349, COBRAProtein350, COBRAProtein351, COBRAProtein352, COBRAProtein353, COBRAProtein354, COBRAProtein355, COBRAProtein356, COBRAProtein357, COBRAProtein358, COBRAProtein359, COBRAProtein360, COBRAProtein361, COBRAProtein362, COBRAProtein363, COBRAProtein364, COBRAProtein365, COBRAProtein366, COBRAProtein367, COBRAProtein368, COBRAProtein369, COBRAProtein370, COBRAProtein371, COBRAProtein372